Pathway: protoporphyrin-IX biosynthesis
Organism: Burkholderia ambifaria (strain ATCC BAA-244 / DSM 16087 / CCUG 44356 / LMG 19182 / AMMD) (Burkholderia cepacia (strain AMMD))

Class: Porphyrin-containing compound metabolism

Sub-pathway: 5-aminolevulinate from L-glutamyl-tRNA(Glu)
Step 1 of 2: Glutamyl-tRNA reductase, gene hemA (Bamb_0415), UniProt Q0BIP9, EC 1.2.1.70
  (S)-4-amino-5-oxopentanoate + tRNA(Glu) + NADP(+) = L-glutamyl-tRNA(Glu) + NADPH + H(+) [RHEA:12344]
  Evidence for the pathway: by sequence model
Step 2 of 2: Glutamate-1-semialdehyde 2,1-aminomutase, gene hemL (Bamb_0822), UniProt Q0BHJ2, EC 5.4.3.8
  (S)-4-amino-5-oxopentanoate = 5-aminolevulinate [RHEA:14265]
  Cofactors: pyridoxal 5'-phosphate
  Location: Cytoplasm
  Evidence for the pathway: by sequence model

Sub-pathway: coproporphyrinogen-III from 5-aminolevulinate
Step 2 of 4: Porphobilinogen deaminase, gene hemC (Bamb_2468), UniProt Q0BCU9, EC 2.5.1.61
  4 porphobilinogen + H2O = hydroxymethylbilane + 4 NH4(+) [RHEA:13185]
  Cofactors: dipyrromethane
  Evidence for the pathway: by sequence model

Sub-pathway: protoporphyrinogen-IX from coproporphyrinogen-III (O2 route)
Step 1 of 1: Oxygen-dependent coproporphyrinogen-III oxidase, gene hemF (Bamb_2334), UniProt Q0BD83, EC 1.3.3.3
  coproporphyrinogen III + O2 + 2 H(+) = protoporphyrinogen IX + 2 CO2 + 2 H2O [RHEA:18257]
  Cofactors: a divalent metal cation
  Location: Cytoplasm
  Evidence for the pathway: by sequence model
